A KEGG ortholog group

Functional classification:
  KEGG Orthology (KO) > Not Included in Pathway or Brite > Unclassified: metabolism > Enzymes with EC numbers
  Enzymes > 1. Oxidoreductases > 1.14  Acting on paired donors, with incorporation or reduction of molecular oxygen > 1.14.99  Miscellaneous > 1.14.99.53  lytic chitin monooxygenase

The ortholog described above: lytic chitin monoxygenase
KEGG ortholog K21713
Symbol: lpmo
EC: 1.14.99.53

Cross-references:
  COG: COG3397
  CAZy: AA10

References:
  Vaaje-Kolstad G et al. Characterization of the chitinolytic machinery of Enterococcus faecalis V583 and high-resolution structure of its oxidative CBM33 enzyme. J Mol Biol 416:239-54 (2012) PMID:22210154
  Zhang H et al. Expression and characterization of a lytic polysaccharide monooxygenase from Bacillus thuringiensis. Int J Biol Macromol 79:72-5 (2015) PMID:25936286
